Polypeptide chain elongation in Parafrankia sp. (strain EAN1pec)

Class: Protein biosynthesis

Member: Elongation factor P, gene efp (Franean1_1702), UniProt A8LE05
  Location: Cytoplasm
  Function: Involved in peptide bond synthesis. Stimulates efficient translation and peptide-bond synthesis on native or reconstituted 70S ribosomes in vitro. Probably functions indirectly by altering the affinity of the ribosome for aminoacyl-tRNA, thus increasing their reactivity as acceptors for peptidyl transferase.
  Evidence for the pathway: by sequence model
